A KEGG ortholog group

Functional classification
- KEGG Orthology (KO) > Brite Hierarchies > Protein families: genetic information processing > Membrane trafficking
- KEGG Orthology (KO) > Brite Hierarchies > Protein families: genetic information processing > Chromosome and associated proteins
- KEGG Orthology (KO) > Brite Hierarchies > Protein families: signaling and cellular processes > Cytoskeleton proteins
- Membrane trafficking > Endosome - Lysosome transport > Rab GTPases and associated proteins > FTS/Hook/FHIP (FHF) complex
- Chromosome and associated proteins > Eukaryotic type > Centrosome formation proteins > Pericentriolar materials (PCM) > Centriolar satellite
- Cytoskeleton proteins > Eukaryotic cytoskeleton proteins > Microtubules > Tubulin-binding proteins > Hook proteins

This ortholog is protein HOOK2.
KEGG ortholog K16611
Symbol: HOOK2

Genes in model organisms
- Homo sapiens (human): HOOK2
- Mus musculus (house mouse): Hook2
- Rattus norvegicus (rat): Hook2
- Danio rerio (zebrafish): hook2

References
- Szebenyi G et al. Hook2 localizes to the centrosome, binds directly to centriolin/CEP110 and contributes to centrosomal function. Traffic 8:32-46 (2007) doi:10.1111/j.1600-0854.2006.00511.x
- Baron Gaillard CL et al. Hook2 is involved in the morphogenesis of the primary cilium. Mol Biol Cell 22:4549-62 (2011) doi:10.1091/mbc.E11-05-0405
